Relations of Homo sapiens PFKP in PhosphoSitePlus, through Pathway Commons

PFKP controls phosphorylation of ATG4B [PMID 27251275, 29165041, 33607258].
PFKP has its phosphorylation controlled by EGFR [PMID 29677490, 32195176, 36435833].